Caption: Double-strand break (DSB) repair mechanisms in Saccharomyces cerevisiae. Solid lines correspond to single DNA strands and dotted lines correspond to newly synthesized DNA; 3′ ends are indicated by half arrowheads. General mechanistic details are described in the text. (a) Unresected DNA ends are joined by non-homologous end-joining (NHEJ) while resection commits repair to a process that involves invasion of a donor repair template. During the resolution of the double Holliday junction (HJ) intermediates of the DSB repair pathway, the paired open and filled triangles reflect positions of junction cleavage and ligation. Cleavage of both junctions in either the horizontal or vertical orientation (open and closed triangles, respectively) yields non-crossover (NCO) products; cleavage in different orientations results in crossovers (COs). In break-induced replication (BIR), the invading end is extended to the end of the repair template and then is used as the template for synthesis of the complementary strand. Both new strands are on the repaired molecule, and the donor is unchanged. (b) Homology between direct repeats is exposed by end resection, and the annealing of the complementary strands generates tails that must be removed before ligation. Single-strand annealing (SSA) requires more homology than microhomology-mediated end-joining (MMEJ).
Paper: Mitotic Recombination and Adaptive Genomic Changes in Human Pathogenic Fungi. Asiya Gusa, et al. Genes (Basel). 2019 Nov;10(11):901. PMC6895784, F1
Pathway figure: Double-strand break (DSB) repair mechanisms in Saccharomyces cerevisiae
